DRD3-mediated signaling via G-alpha-i (inhibitory), inhibiting adenylate cyclase) following activation by dopamine (Human).
GO-CAM causal activity model. Organism: Homo sapiens.

Activities in causal order:
1. dopamine neurotransmitter receptor activity, coupled via Gi/Go, enabled by DRD3 [PMID 33548201]
   input: GNAI1 [PMID 33548201]; dopaminium(1+) [PMID 33571431]
   occurs in: plasma membrane [PMID 19520868]
   part of: adenylate cyclase-inhibiting dopamine receptor signaling pathway [PMID 33548201]
   directly positively regulates (+) step 2 (GNAI1 G protein activity) [PMID 37963465]

2. G protein activity, enabled by GNAI1 [PMID 33762731]
   occurs in: cytoplasmic side of plasma membrane [PMID 17635935]
   part of: adenylate cyclase-inhibiting dopamine receptor signaling pathway [PMID 33548201]
   directly negatively regulates (-) step 3 (ADCY6 adenylate cyclase activity) [GO_REF:0000024]

3. adenylate cyclase activity, enabled by ADCY6 [PMID 17916776, PMID 23842570]
   output: 3',5'-cyclic AMP [PMID 17916776, PMID 23842570]
   part of: adenylate cyclase-inhibiting G protein-coupled receptor signaling pathway [GO_REF:0000024]

Gene products: ADCY6, DRD3, GNAI1